Possible Homo sapiens genes, matched automatically to the figure's text: IMPACT, 107966124, TLR3, TRAF3, MAVS, IRF3, WAS, IRF7, STAT2

Caption: Probable impacts of non-spike mutations in Omicron in the replication cycle (A) and immune evasion (B). Here, NSP, N protein, E protein, M protein, ORF denotes Non-Structural protein, nucleocapsid protein, Envelope protein, and Membrane protein. (A)Schematic representation of the role of NSPs, E protein, M protein, and N protein harboring significant mutations in the replicative pathway. Viral NSP1 inhibits host mRNA from translating, which can be interfered with by S135R mutation in Omicron (K141-,S142-, F143- mutations are present only in BA.4). NSP3 possesses some unique mutations (T24I, G489S, K38R) in the region involved in binding ss RNA and nucleocapsid. Viral polyproteins cleavage is conducted by NSP3 and NSP5(P132H). Also, NSP3(S1265-, L1266I, A1892T) along with NSP4(L264F, T327I) and NSP6 forming a subcomplex mediates Double Membrane Vesicle (DMV) formation, which is required for viral RNA replication. NSP6 (L105-, I189V) inhibits autophagosome formation. NSP13(R392C) is the RNA helicase has role in double stranded RNA unwinding. The proofreading mechanism is facilitated by NSP14 (I42V). Structural proteins such as E protein (T9I), N protein (P13L, E31-, R32-, S33-), M protein (D3G, D3N, Q19E, A63T) have a role in post-translational modification, nucleosome formation, and viral assembly respectively. (B)Schematic representation of possible effects of proteins of interest in distinctive immune evasion pathways. Cytokine storm is mediated by ORF3a (T223I), whereas ORF6(D61L), ORF7b (L11F), and ORF9b (P10S, E27-, N28-, A29-) are potent Interferon (IFN) antagonists. NSP1, NSP3, NSP6, N protein, and M protein also show some role in immune evasion through distinctive pathways. ‘*’ denotes mutations in these proteins may alter their corresponding functions. Abbreviation- RER: Rough Endoplasmic Reticulum, TLR3: Toll-Like Receptor 3, TRAF-3: Tumor Necrosis Factor Receptor-Associated Factor-3, TBK1: TANK Binding Kinase 1, IKKε: IkappaB kinase ε, MDA5: Melanoma Differentiation -Associated protein 5, RIG-1: Retinoic acid-inducible Gene-1, MAVs: Mitochondrial Antiviral signaling proteins, IRF: Interferon Regulatory factor, ISG: Interferon-Stimulated Gene, TOM70: Translocase of Outer Membrane 70, EIR: Early IFN Response, LIR: Late IFN Response.
Paper: Unique mutations in SARS-CoV-2 Omicron subvariants' non-spike proteins: Potential impacts on viral pathogenesis and host immune evasion. Anamica Hossain, et al. Microb Pathog. 2022 Aug 6 ;170:105699-105699. PMC9356572, F2
Pathway figure: Unique mutations in SARS-CoV-2 Omicron subvariants' non-spike proteins: Potential impacts on viral pathogenesis and host immune evasion
